Organism: Psychrobacter cryohalolentis (strain ATCC BAA-1226 / DSM 17306 / VKM B-2378 / K5)

Sub-pathway: protein N(6)-(lipoyl)lysine from lipoate
Step 1 of 2: Lipoate-protein ligase A, gene lplA (Pcryo_0197), UniProt Q1QEC2, EC 6.3.1.20
  L-lysyl-[lipoyl-carrier protein] + (R)-lipoate + ATP = N(6)-[(R)-lipoyl]-L-lysyl-[lipoyl-carrier protein] + AMP + diphosphate + H(+) [RHEA:49288]
  Location: Cytoplasm
  Function: Catalyzes both the ATP-dependent activation of exogenously supplied lipoate to lipoyl-AMP and the transfer of the activated lipoyl onto the lipoyl domains of lipoate-dependent enzymes.
  Evidence for the pathway: by sequence model
Step 2 of 2: Lipoate-protein ligase A, gene lplA (Pcryo_0197), UniProt Q1QEC2, EC 6.3.1.20
  L-lysyl-[lipoyl-carrier protein] + (R)-lipoate + ATP = N(6)-[(R)-lipoyl]-L-lysyl-[lipoyl-carrier protein] + AMP + diphosphate + H(+) [RHEA:49288]
  Location: Cytoplasm
  Function: Catalyzes both the ATP-dependent activation of exogenously supplied lipoate to lipoyl-AMP and the transfer of the activated lipoyl onto the lipoyl domains of lipoate-dependent enzymes.
  Evidence for the pathway: by sequence model

Pathway: protein lipoylation via exogenous pathway (protein modification) in Psychrobacter cryohalolentis (strain ATCC BAA-1226 / DSM 17306 / VKM B-2378 / K5).
